Pathway figure: Comprehensive Proteomic Analysis of Colon Cancer Tissue Revealed the Reason for the Worse Prognosis of Right-Sided Colon Cancer and Mucinous Colon Cancer at the Protein Level
Paper: Comprehensive Proteomic Analysis of Colon Cancer Tissue Revealed the Reason for the Worse Prognosis of Right-Sided Colon Cancer and Mucinous Colon Cancer at the Protein Level. Yanyu Chen, et al. Curr Oncol. 2021 Oct;28(5):3554-3572. PMC8482240, F3
Candidate Homo sapiens genes, from OCR of the figure and alias matching: TWIST2, TWIST1, FN1, VTN, SPARC, OCLN, MASP2, CFD, C3, C4A, C4B, CFB, ZEB1, CFP, TGFBR1, C5, IKBKB, CHUK, TRAF2, MAP3K5, C7, NFKB1, MAP2K1, MAP4K2, C8A, C8G, MAP2K3, HSPA2, MAX
Candidate Mus musculus genes, from OCR of the figure and alias matching: Twist2, Twist1, Fn1, Vtn, Sparc, sho, cir, Ocln, Masp2, C1qb, Snai1, Cfd, Snai2, C3, C4a, C4b, Cfb, Zeb1, Cfp, Il1, Tgfbr1, H20, Ikbkb, Chuk, Araf, Traf2, Map3k5, C7, Nfkb1, Nfkb2, Map2k1, Map4k2, C8a, C8g, Map2k3, Hspa2, Max

Caption: Pathways enriched in the RNMC-specific DEPs. MS data presented as the 130/126 (left) and 131/126 (right) ratios. Up or downregulation of identified proteins is indicated by colors in the pathway (upregulated in red, downregulated in green). (A) The DEPs mapped to the complement activation pathway. (B) The DEPs mapped to EMT in the CRC pathway. (C) The DEPs mapped to the MAPK signaling pathway. The protein abundance of tumor tissue relative to normal tissue is indicated in different colors, with red indicating up-regulated protein and green indicating down-regulated protein.
